MNXR180253: phytyl-diphosphate:homogentisate phytyltransferase (decarboxylating)

Reaction: diphosphate + CO2 + 2-methyl-6-phytyl-1,4-benzoquinone = homogentisate + phytyl diphosphate
Not balanced or not checked.
Compounds:
- diphosphate (MNXM11; chebi:33019), HO7P2, charge -3, SMILES [H]OP(=O)([O-])OP(=O)([O-])[O-]
- CO2 (MNXM13; chebi:16526), CO2, charge 0, SMILES O=C=O
- 2-methyl-6-phytyl-1,4-benzoquinone (MNXM480604; seedM:cpd29953)
- homogentisate (MNXM345; chebi:16169), C8H7O4, charge -1, SMILES O=C([O-])CC1=CC(O)=CC=C1O
- phytyl diphosphate (MNXM741281; chebi:75434), C20H39O7P2, charge -3, SMILES C/C(=C\COP(=O)([O-])OP(=O)([O-])[O-])CCC[C@H](C)CCC[C@H](C)CCCC(C)C

The same reaction in each source database:
- ModelSEED rxn33007 (phytyl-diphosphate:homogentisate phytyltransferase (decarboxylating); rxn1105_p): Homogentisate + Phytyl diphosphate = CO2 + PPi + 2-methyl-6-phytyl-1,4-benzoquinone
